Relations of Homo sapiens SNORD116-14 in Comparative Toxicogenomics Database, through Pathway Commons

SNORD116-14 is affected by benzo[a]pyrene [PMID 27901495]; potassium chromate [PMID 22714537].